Longevity regulating pathway - multiple species
Signed signalling graph, receptors to effectors. Organism: Homo sapiens.

- INSR activates (+) PIK3CA; IRS1
- IRS1 activates (+) PIK3CA
- PIK3CA (any of PIK3CA, PIK3CB, PIK3CD, PIK3CG) activates (+) 1-phosphatidyl-1D-myo-inositol 3,4,5-trisphosphate
- 1-phosphatidyl-1D-myo-inositol 3,4,5-trisphosphate activates (+) AKT3
- AKT3 (any of AKT3, AKT1, AKT2) activates (+) MTOR
- AKT3 (any of AKT3, AKT1, AKT2) inhibits (-) FOXO3
- MTOR (any of MTOR, RPTOR) activates (+) RPS6KB1
- RPS6KB1 (any of RPS6KB1, RPS6KB2) inhibits (-) FOXA2
- FOXA2 activates (+) SOD2; CAT
- IGF1 (any of IGF1, INS) activates (+) IGF1R
- IGF1R activates (+) PIK3R5; IRS1
- IRS1 activates (+) PIK3R5
- PIK3R5 (any of PIK3R5, PIK3CA, PIK3CB, PIK3CD, PIK3CG, PIK3R1, PIK3R2, PIK3R3) activates (+) 1-phosphatidyl-1D-myo-inositol 3,4,5-trisphosphate
- FOXO3 activates (+) SOD1; CRYAB
- INS activates (+) INSR
- INSR activates (+) IRS1
- IRS1 (any of IRS1, IRS4, IRS2) activates (+) PIK3R5
- PRKAG2 (any of PRKAG2, PRKAG3, PRKAA1, PRKAA2, PRKAB1, PRKAB2, PRKAG1) inhibits (-) MTOR
- MTOR (any of MTOR, RPTOR) inhibits (-) EIF4EBP2
- EIF4EBP2 activates (+) SOD1; CRYAB
- CRYAB (any of CRYAB, HSPA1A, HSPA1B, HSPA1L, HSPA2, HSPA6, HSPA8) activates (+) Stress response
- RPS6KB1 (any of RPS6KB1, RPS6KB2) activates (+) Apoptosis
- SIRT1 activates (+) FOXO3
- FOXO3 activates (+) SOD2; CAT
- CAT activates (+) Detoxification
- SIRT1 activates (+) FOXO1
- HDAC1 (any of HDAC1, HDAC2) inhibits (-) SIRT1
- SIRT1 activates (+) Apoptosis
- IGF1 activates (+) IGF1R
- IGF1R activates (+) HRAS
- HRAS (any of HRAS, KRAS, NRAS) activates (+) PIK3R5
- AKT3 (any of AKT3, AKT1, AKT2) activates (+) MTOR; ADCY1; PRKAG2
- AKT3 (any of AKT3, AKT1, AKT2) inhibits (-) FOXO1
- MTOR (any of MTOR, RPTOR, AKT1S1) activates (+) RPS6KB1
- ADCY1 (any of ADCY1, ADCY2, ADCY3, ADCY5, ADCY6, ADCY7, ADCY8, ADCY9, ADCY4) activates (+) 3',5'-cyclic AMP
- 3',5'-cyclic AMP activates (+) PRKACA
- PRKACA (any of PRKACA, PRKACB, PRKACG) inhibits (-) FOXO1
- FOXO1 (any of FOXO1, FOXO3) activates (+) SOD2; CAT; ATG5
- ATG5 activates (+) Apoptosis

Genes (63): ADCY1, ADCY2, ADCY3, ADCY4, ADCY5, ADCY6, ADCY7, ADCY8, ADCY9, AKT1, AKT1S1, AKT2, AKT3, ATG5, CAT, CRYAB, EIF4EBP2, FOXA2, FOXO1, FOXO3, HDAC1, HDAC2, HRAS, HSPA1A, HSPA1B, HSPA1L, HSPA2, HSPA6, HSPA8, IGF1, IGF1R, INS, INSR, IRS1, IRS2, IRS4, KRAS, MTOR, NRAS, PIK3CA, PIK3CB, PIK3CD, PIK3CG, PIK3R1, PIK3R2, PIK3R3, PIK3R5, PRKAA1, PRKAA2, PRKAB1, PRKAB2, PRKACA, PRKACB, PRKACG, PRKAG1, PRKAG2, PRKAG3, RPS6KB1, RPS6KB2, RPTOR, SIRT1, SOD1, SOD2